A model of cnxPg action
Membrane-anchored Plakoglobins Have Multiple Mechanisms of Action in Wnt Signaling. Michael W. Klymkowsky, et al. Mol Biol Cell. 1999 Oct;10(10):3151-3169. PMC25571, F9

A model of cnxPg action. (A) In the early Xenopus embryo, XTCF3 appears to repress the ventral expression of dorsalizing genes (e.g., Siamois); on the dorsal side of the embryo, increased levels of β-catenin act to suppress the repressive action of XTCF3. cnxPgs stabilize β-catenin through interactions with components of the β-catenin turnover system, i.e., APC and Axin. They can also act directly on TCFs by sequestering them in the cytoplasm. (B) In Drosophila, tethered armadillo inhibits the armadillo turnover system, leading to increased levels of armadillo, interactions with pangolin/dTCF (Pan/dTCF), and altered gene expression. Tethered armadillo has been shown to interact strongly with DE-cadherin (). In the absence of wild-type armadillo, the interaction between tethered armadillo and cadherins would be expected to increase, thereby suppressing the ability of tethered armadillo to interact with Pan/dTCF. In contrast, cnxPg does not appear to interact significantly with E-cadherin in A6 cells (see Figure , A and B). The idea that cnxPg could sequester TCFs in the cytoplasm of vertebrate cells is similar to the pathway (C) proposed for Wnt signaling in the early C. elegans embryo by and . Based on the data presented here, we suggest that cnxPg can contribute to the induction of dorsal mesoderm by stabilizing β-catenin and sequestering XTCFs or other negatively acting factors.

Candidate Homo sapiens genes, from OCR of the figure and alias matching: APC, POP1, TCF3
